Organism: Saccharomyces cerevisiae S288C
Source: YHTP2008, clusters from affinity purification and mass spectrometry

Subunits:
1. AIR1
2. AIR2
3. MTR4
4. NAB3
5. NAB6
6. NRD1
7. PAP2
8. SEN1

Related known complex: TRAMP complex

Complex: High-throughput cluster 37